Reaction catalysed:
- nitrous oxide + NAD(+) + H2O = 2 nitric oxide + NADH + H(+)
- nitrous oxide + NADP(+) + H2O = 2 nitric oxide + NADPH + H(+)
Rhea reactions: nitrous oxide + NAD(+) + H2O = 2 nitric oxide + NADH + H(+) (RHEA:29607); nitrous oxide + NADP(+) + H2O = 2 nitric oxide + NADPH + H(+) (RHEA:29611)
Cofactors recorded on its proteins: heme (1)

Swiss-Prot proteins (1 in 1 organisms):
- Fusarium oxysporum (Fusarium vascular wilt): CYP55A1 (P23295)

This is EC 1.7.1.14, nitric oxide reductase [NAD(P)(+), nitrous oxide-forming].
Other names: cytochrome P450nor; fungal nitric oxide reductase; NOR
Class: Oxidoreductases (EC 1.-.-.-) > Acting on other nitrogenous compounds as donors (EC 1.7.-.-) > With NAD(+) or NADP(+) as acceptor (EC 1.7.1.-)
Comments:
- The enzyme from Fusarium oxysporum utilizes only NADH, but the isozyme from Trichosporon cutaneum utilizes both NADH and NADPH.
- The electron transfer from NAD(P)H to heme occurs directly, not requiring flavin or other redox cofactors.
